ZC3HAV1
Organism: Homo sapiens
Identifier: Q7Z2W4
Protein name: Zinc finger CCCH-type antiviral protein 1

Regulation collected from pathway and interaction resources:
1. TRIM25 (E3 ubiquitin/ISG15 ligase TRIM25) activates ZC3HAV1 [HINT, SIGNOR; PMID 28202764, 29117863, 28060952]
2. GSK3B (Glycogen synthase kinase-3 beta) activates ZC3HAV1 [REACH, SIGNOR, Sparser; PMID 22514281]
3. STAT1 (Signal transducer and activator of transcription 1-alpha/beta) induces transcription of ZC3HAV1 [DoRothEA-A, ENCODE-proximal, ORegAnno, PAZAR, ReMap, DoRothEA confidence A; PMID 19122651, 22951020]
4. FOXP3 (Forkhead box protein P3) regulates transcription of ZC3HAV1 [HTRIdb; PMID 20554955]
5. Phosphorylation at Ser257 by GSK3B [REACH, SIGNOR, Sparser; PMID 22514281]
6. Phosphorylation at Ser267 by GSK3B [REACH, SIGNOR, Sparser; PMID 22514281]
7. Phosphorylation at Ser271 by GSK3B [REACH, SIGNOR, Sparser; PMID 22514281]

Intercellular roles and location: intracellular
NetPath pathways: Thymic stromal lymphopoietin (TSLP)